The later steps of the established biosynthetic pathway for adenosine (2) and the proposed analogous pathway for formycin A (1) formation
PMC5467530
